EC 5.4.99.59: dTDP-fucopyranose mutase (BRENDA)
Reaction: dTDP-alpha-D-fucopyranose = dTDP-alpha-D-fucofuranose
Class: Isomerases > Intramolecular transferases > Transferring other groups
Synonyms: Fcf2
BRENDA pathways: dTDPLrhamnose biosynthesis
MetaCyc pathways: dTDP-beta-D-fucofuranose biosynthesis

Wang, Q.; Ding, P.; Perepelov, A.V.; Xu, Y.; Wang, Y.; Knirel, Y.A.; Wang, L.; Feng, L. Characterization of the dTDP-D-fucofuranose biosynthetic pathway in Escherichia coli O52 (2008), Mol. Microbiol., 70, 1358-1367.
Organisms: Escherichia coli, Escherichia coli O52
Protein: fcf2 (Q6E7F1) [Escherichia coli, Escherichia coli O52]
Natural substrates and products: dTDP-alpha-D-fucopyranose -> dTDP-beta-D-fuco-(1->4)-furanose (the enzyme is involved in the biosynthesis of dTDP-D-fucofuranose, a component of the Escherichia coli O52 O antigen) [Escherichia coli, Escherichia coli O52]
Substrates and products: dTDP-alpha-D-fucopyranose -> dTDP-beta-D-fuco-(1->4)-furanose [Escherichia coli, Escherichia coli O52]
Metals and ions: Fcf2 is an divalent cation-independent enzyme [Escherichia coli]
Inhibitors (-): Cu2+ (5 mM, complete inhibition) [Escherichia coli]; Mn2+ (5 mM, 43% inhibition) [Escherichia coli]
KM: 3.43 mM for dTDP-alpha-D-fucopyranose (pH 7.4, 37°C) [Escherichia coli]
kcat: 0.056 s-1 for dTDP-alpha-D-fucopyranose (pH 7.4, 37°C) [Escherichia coli]
kcat/KM: 0.016 mM-1 s-1 for dTDP-alpha-D-fucopyranose (pH 7.4, 37°C) [Escherichia coli]
Function: malfunction (mutant strains H1863 lacking fcf2. The mutant strain produces semirough lipopolysaccharide with only one O unit attached to the core-lipid A moiety while the wild type strain produces normal lipopolysaccharide. The result indicates that fcf2 is required for the synthesis of the O antigen in Escherichia coli O52) [Escherichia coli]; physiological function (the enzyme is involved in the biosynthesis of dTDP-D-fucofuranose, a component of the Escherichia coli O52 O antigen) [Escherichia coli]
pH optimum: 7.4 (assay at) [Escherichia coli]
Temperature optimum: 15-37 °C [Escherichia coli]
Temperature range: 4-50 °C (4°C: 17% of maximal activity, 50°C: 49% of maximal activity) [Escherichia coli]
Storage: -20°C, in 50% glycerol, stable for at least 2 months [Escherichia coli]
Cloning: overexpression in Escherichia coli BL21 [Escherichia coli]
Purification: His6-tagged fusion protein [Escherichia coli]
Names used: Fcf2 [Escherichia coli]